Ionophores
Homo sapiens, Comparative Toxicogenomics Database, MeSH D007476

Interactions in context:
- [Ionophores co-treated with Tetradecanoylphorbol Acetate] results in decreased localization of CXCR1 protein (PMID 15265017)
- [Ionophores co-treated with Tetradecanoylphorbol Acetate] results in decreased localization of CXCR2 protein (PMID 15265017)
